# Isoursodeoxycholate
KEGG compound C17662
Also called: Isoursodeoxycholic acid; 3beta,7beta-Dihydroxy-5beta-cholanoic acid; 3beta,7beta-Dihydroxy-5beta-cholan-24-oic acid

Properties
- Formula: C24H40O4
- Exact mass: 392.2927
- Mol weight: 392.57

Pathways
- Secondary bile acid biosynthesis (map00121)

Classification
- Lipids > ST  Sterol lipids > ST04 Bile acids and derivatives > ST0401 C24 bile acids, alcohols, and derivatives

Cross-references
- CAS: 78919-26-3
- PubChem: 96024005
- ChEBI: 43419
- LIPIDMAPS: LMST04010035
- PDB-CCD: IU5[PDBj]
- J-GLOBAL: J21.479E
